MNXR162517: reaction in the MetaNetX namespace

Reaction: uroporphyrinogen III (MNXM414) = uroporphyrin I (MNXM741452)
Not balanced or not checked.

The same reaction in each source database:
- BiGG RE3637C: 6 H+ + Uroporphyrin I = Uroporphyrinogen III
- VMH RE3637C: Uroporphyrinogen III => 6 h + Uroporphyrin I
